Synergistic Cooperation between TGFB and Hypoxia in Cancer and Fibrosis
The Synergistic Cooperation between TGF-β and Hypoxia in Cancer and Fibrosis. Pramod Mallikarjuna, et al. Biomolecules. 2022 May;12(5):635. PMC9138354, F1

(A) A graphical illustration of canonical (left) and non-canonical (right) TGF-β signaling. In canonical TGF-β signaling, TGF-β ligand binds to TGFβRI (TβRI) and TGFβRII (TβRII) receptors, resulting in their activation in a hetero-tetrameric complex. The intracellular Smad2/3 are next activated by phosphorylation, initiated by TGFβRI; pSmad2/3 form a complex with Smad4 and, together with certain transcription factors (TF), activate specific targets genes that contain Smad-binding elements (SBEs), implicated in growth inhibition, apoptosis, ECM synthesis, and immune response. In the non-canonical signaling pathway, TGF-β induces the expression of TRAF6 and ubiquitinates it in a Lys63-dependent manner, promoting its catalytic activity. TRAF6 then activates TACE and PSEN1, resulting in the proteolytic cleavage of TGFβRI, generating the soluble TGFβRI intracellular domain (TGFβRI-ICD/ TβRI-ICD). The endosomal adaptor proteins APPL1/APPL2 and intact microtubules are required for the translocation of TGFβRI-ICD to the nucleus, where it contributes to activating specific target genes. Other modes of non-canonical TGF-β signaling pathways are also shown. Adapted from [,,,,,,,,]. (B) TGF-β signaling can also induce EMT through the activation of non-Smad pathways such as Rho GTPase and via the phosphorylation of the polarity protein PAR6, leading to cytoskeletal rearrangements and the breakdown of epithelial cell junctions, respectively. Adapted from [,,,,].

Candidate Homo sapiens genes, from OCR of the figure and alias matching: SMAD4, SMAD7, APPL1, APPL2, TRAF6, PSEN1, MMP9, MMP2, IL6, RHO
Candidate Mus musculus genes, from OCR of the figure and alias matching: Smad2, Smad4, Smad7, Appl1, Appl2, Traf6, Psen1, Mmp9, Mmp2, Il6, Rho
